EC 1.2.1.8: betaine-aldehyde dehydrogenase (BRENDA) (part 5 of 6)
Reaction: Betaine aldehyde + NAD+ + H2O = betaine + NADH + 2 H+

Yu, H.Q.; Wang, Y.G.; Yong, T.M.; She, Y.H.; Fu, F.L.; Li, W.C. Heterologous expression of betaine aldehyde dehydrogenase gene from Ammopiptanthus nanus confers high salt and heat tolerance to Escherichia coli (2014), Gene, 549, 77-84.
Organisms: Ammopiptanthus nanus
Protein: A0A075T6J5
Natural substrates and products: betaine aldehyde + NAD+ + H2O -> betaine + NADH + H+
Cofactors: NAD+
Function: physiological function (the enzyme plays a crucial role in adaption of Ammopiptanthus nanus to heat (55°C) and salt (700 mM NaCl) stresses)
Source tissue: leaf
Subunits: x * 54710, calculated from amino acid sequence; x * 76000, recombinant enzyme, SDS-PAGE
Molecular weight: 76000 Da
pI: 5.4 (calculated from amino acid sequence)
Cloning: expressed in Escherichia coli Rosetta (DE3) cells
Names used: BADH

Jiang, Y.; Zhu, S.; Yuan, J.; Chen, G.; Lu, G. A betaine aldehyde dehydrogenase gene in quinoa (Chenopodium quinoa): structure, phylogeny, and expression pattern (2016), Genes Genomics, 38, 1013-1020.
Organisms: Chenopodium quinoa
Protein: variety 634920 Zhe
Natural substrates and products: betaine aldehyde + NAD+ + H2O -> betaine + NADH + H+
Cofactors: NAD+
Expression: up-regulated (NaCl stress leads to increased levels of enzyme mRNA)
Localisation: chloroplast; peroxisome
Source tissue: root
Cloning: expressed in Escherichia coli DH5alpha cells
Names used: BADH

Wang, Y.B.; Guan, L.L.; Xu, Y.W.; Shen, H.; Wu, W. Cloning and sequence analysis of the safflower betaine aldehyde dehydrogenase gene (2014), Genet. Mol. Res., 13, 344-353.
Organisms: Carthamus tinctorius
Natural substrates and products: betaine aldehyde + NAD+ + H2O -> betaine + NADH + 2 H+
Cofactors: NAD+
Localisation: chloroplast; mitochondrion
Names used: BADH

Yu, H.; Zhou, X.; Wang, Y.; Zhou, S.; Fu, F.; Li, W. A betaine aldehyde dehydrogenase gene from Ammopiptanthus nanus enhances tolerance of Arabidopsis to high salt and drought stresses (2017), Plant Growth Regul., DOI 10.1007/s10725-016-0245-0, 1-12.
Organisms: Ammopiptanthus nanus
Protein: A0A075T6J5
Natural substrates and products: betaine aldehyde + NAD+ + H2O -> betaine + NADH + H+
Cofactors: NAD+
Function: physiological function (expression of the gene significantly enhances tolerance of Arabidopsis mutants to high salt and drought stresses)
Expression: up-regulated (the endogenous expression of the gene is strongly induced by the treatments of high salt (250 mM NaCl), dehydration, abscisic acid (0.1 mM), heat (45°C), and cold (-4°C))
Cloning: expressed in Arabidopsis thaliana
Names used: BADH

Zhu, X.; Chen, W.; Li, X. Molecular cloning of Betaine aldehyde dehydrogenase (BADH) gene from harvested papaya (Carica papaya) fruit and its response to temperature stress (2015), Res. J. Biotechnol., 10, 33-42.
Organisms: Carica papaya
Natural substrates and products: betaine aldehyde + NAD+ + H2O -> betaine + NADH + H+
Cofactors: NAD+
Function: physiological function (the enzyme plays a role in temperature stress tolerance)
Expression: up-regulated (temperature stresses induce the enzyme expression during storage with high temperature causes a significantly higher induction of enzyme expression)
Localisation: chloroplast; peroxisome
Source tissue: fruit
Names used: BADH

Chen, J.; Jiang, Y.; Tao, X.; Tan, X.; Zhang, Y. Cloning and expression profile of betaine aldehyde dehydrogenase gene of Ipomoea batatas in response to salt stress (2014), Russ. J. Plant Physiol., 61, 476-483.
Organisms: Ipomoea batatas
Protein: A0A068ELY1 (cultivar Xushu 18)
Natural substrates and products: betaine aldehyde + NAD+ + H2O -> betaine + NADH + 2 H+
Cofactors: NAD+
Expression: up-regulated (the enzyme expression is significantly induced by 200 mM NaCl and reaches the maximal level in 3 days)
Source tissue: leaf
Subunits: x * 54800, calculated from amino acid sequence
Molecular weight: 54800 Da
pI: 5.5 (calculated from amino acid sequence)
Names used: BADH

Mitsuya, S.; Tsuchiya, A.; Kono-Ozaki, K.; Fujiwara, T.; Takabe, T.; Takabe, T. Functional and expression analyses of two kinds of betaine aldehyde dehydrogenases in a glycinebetaine-hyperaccumulating graminaceous halophyte, Leymus chinensis (2015), SpringerPlus, 4, 202.
Organisms: Leymus chinensis
Natural substrates and products: betaine aldehyde + NAD+ + H2O -> betaine + NADH + H+
Substrates and products: 3-aminopropionaldehyde + NAD+ + H2O -> 3-aminopropanoate + NADH + H+; 3-N-trimethylaminopropionaldehyde + NAD+ + H2O -> 3-N-trimethylaminopropanoate + NADH + H+; 4-aminobutyraldehyde + NAD+ + H2O -> 4-aminobutanoate + NADH + H+; 4-N-trimethylaminobutyraldehyde + NAD+ + H2O -> 4-N-trmethylaminobutanoate + NADH + H+; betaine aldehyde + NADP+ + H2O -> betaine + NADPH + H+ (low activity with NADP+)
Cofactors: NAD+; NADP+ (isoform BADH2 prefers NAD+ to NADP+ as an electron acceptor)
Inhibitors (-): NaCl (the activity of isoform BADH2 decreases at NaCl concentrations greater than 300 mM)
KM: 0.00196 mM for 4-Aminobutyraldehyde (at pH 8.0 and 30°C); 0.00766 mM for NAD+ (at pH 8.0 and 30°C); 0.0221 mM for 4-N-trimethylaminobutyraldehyde (at pH 8.0 and 30°C); 0.0914 mM for 3-N-trimethylaminopropionaldehyde (at pH 8.0 and 30°C); 0.109 mM for Betaine aldehyde (at pH 8.0 and 30°C); 0.453 mM for 3-aminopropionaldehyde (at pH 8.0 and 30°C); 3.68 mM for NADP+ (at pH 8.0 and 30°C)
Localisation: cytosol
Source tissue: bundle sheath cell; leaf; mesophyll cell
Subunits: x * 54000, SDS-PAGE
Molecular weight: 54000 Da (x * 54000, SDS-PAGE)
Names used: BADH2

Li, G.; Wu, H.; Sun, Y.; Zhang, S. Betaine aldehyde dehydrogenase (BADH) expression and betaine production in sugarbeet cultivars with different tolerances to drought stress (2016), Sugar Tech., 18, 420-423.
Organisms: Beta vulgaris
Protein: varieties HI0466 and NDTY4
Natural substrates and products: betaine aldehyde + NAD+ + H2O -> betaine + NADH + 2 H+
Cofactors: NAD+
Expression: up-regulated (enzyme gene expression is significantly increased under drought stress)
Source tissue: leaf
Names used: BADH

Lee, J.J.; Kim, J.H.; Kim, D.G.; Kim, D.H.; Simborio, H.L.; Min, W.G.; Rhee, M.H.; Lim, J.H.; Chang, H.H.; Kim, S. Characterization of betaine aldehyde dehydrogenase (BetB) as an essential virulence factor of Brucella abortus (2014), Vet. Microbiol., 168, 131-140.
Organisms: Brucella abortus, Brucella abortus 9-941
Protein: betB (Q57EI0) (544) [Brucella abortus, Brucella abortus 9-941]
Natural substrates and products: betaine aldehyde + NAD+ + H2O -> betaine + NADH + H+ [Brucella abortus, Brucella abortus 9-941]; betaine aldehyde + NADP+ + H2O -> betaine + NADPH + H+ [Brucella abortus, Brucella abortus 9-941]
Cofactors: NAD+ [Brucella abortus]; NADP+ [Brucella abortus]
Function: physiological function (the betaine aldehyde dehydrogenase gene substantially affects the phagocytic pathway in human phagocytes and in host cells in mice. The enzyme is involved in the bacterial adherent ability to phagocytes and is responsible for the bacterial persistence and virulence in mice) [Brucella abortus]
Names used: BetB [Brucella abortus]

Golestan Hashemi, F.; Ismail, M.; Rafii, M.; Aslani, F.; Miah, G.; Muharam, F. Critical multifunctional role of the betaine aldehyde dehydrogenase gene in plants (2018), Biotechnol. Biotechnol. Equip., 32, 815-829 .
Organisms: Ammopiptanthus nanus, Solanum lycopersicum, Arabidopsis thaliana, Glycine max, Hordeum vulgare subsp. vulgare, Madhuca longifolia var. latifolia, Oryza sativa Japonica Group, Pandanus amaryllifolius, Spinacia oleracea, Triticum aestivum, Vallaris sp., Zea mays
Protein: ALDH10A8 (Q9S795), ALDH10A9 (Q9STS1) [Arabidopsis thaliana]; B0M1A6 [Glycine max]; BADH1 (A4UUF3) [Hordeum vulgare subsp. vulgare]; Bassia latifolia [Madhuca longifolia var. latifolia]; BADH1 (O24174), BADH2 (Q84LK3) (BADH1 (O24174): several BADH gene paralogues, cv. Cadoux; BADH2 (Q84LK3): several BADH gene paralogues, cv. Cadoux) [Oryza sativa Japonica Group]; A0A2Z2GYT8 [Pandanus amaryllifolius]; BADH (P17202) [Spinacia oleracea]; BADH (Q8LGQ9) [Triticum aestivum]; i.e. Vallaris glabra [Vallaris sp.]; AMADH1B (Q53CF4) [Zea mays]
Natural substrates and products: betaine aldehyde + NAD+ + H2O -> betaine + NADH + 2 H+ [Solanum lycopersicum, Zea mays, Triticum aestivum, Spinacia oleracea, Arabidopsis thaliana, Oryza sativa Japonica Group, Glycine max, Hordeum vulgare subsp. vulgare, Pandanus amaryllifolius, Ammopiptanthus nanus, Madhuca longifolia var. latifolia, Vallaris sp.]
Substrates and products: rice BADH1 and BADH2 show greater affinity (Km) and higher catalytic efficiency (kcat/ Km) towards amino aldehydes, such as gamma-aminobutyraldehyde (GABald) and gamma-guanidinobutyraldehyde (GGBald), in comparison with betaine aldehyde, cf. EC 1.2.1.19. BADH2 catalysis generates glycine betaine, whereas BADH1 is not able to catalyse glycine betaine formation [Oryza sativa Japonica Group]; rice BADH1 and BADH2 show greater affinity (Km) and higher catalytic efficiency (kcat/ Km) towards amino aldehydes, such as gamma-aminobutyraldehyde (GABald) and gamma-guanidinobutyraldehyde (GGBald), in comparison with betaine aldehyde. BADH2 catalysis generates glycine betaine, whereas BADH1 is not able to catalyse glycine betaine formation [Oryza sativa Japonica Group]
Cofactors: NAD+ [Solanum lycopersicum, Zea mays, Triticum aestivum, Spinacia oleracea, Arabidopsis thaliana, Oryza sativa Japonica Group, Glycine max, Hordeum vulgare subsp. vulgare, Pandanus amaryllifolius, Ammopiptanthus nanus, Madhuca longifolia var. latifolia, Vallaris sp.]
Function: malfunction (some truncated transcripts of BADH are present in several crops. Such truncated transcripts may cause the accumulation of 2AP (2-acetyl-1-pyrroline), which is a key aroma compound. There is a possibility that inhibition of BADH function produces 2AP-based fragrance in main crops because of the existence of BADH isozymes) [Zea mays, Triticum aestivum, Glycine max, Hordeum vulgare subsp. vulgare]; malfunction (some truncated transcripts of BADH are present in several crops. Such truncated transcripts may cause the accumulation of 2AP (2-acetyl-1-pyrroline), which is a key aroma compound. There is a possibility that inhibition of BADH function produces 2AP-based fragrance in main crops because of the existence of BADH isozymes. But the BADH transcripts from plant species such as Arabidopsis (Arabidopsis thaliana), spinach (Spinacia oleracea) and tomato (Solanum lycopersicum), correctly process the mRNA) [Solanum lycopersicum, Spinacia oleracea, Arabidopsis thaliana]; malfunction (some truncated transcripts of BADH are present in several crops. Such truncated transcripts may cause the accumulation of 2AP (2-acetyl-1-pyrroline), which is a key aroma compound. There is a possibility that inhibition of BADH function produces 2AP-based fragrance in main crops because of the existence of BADH isozymes. Even though 2AP formation in Bassia latifolia occurs only in flowers (fleshy corolla), in fragrant rice and plants such as Pandanus amaryllifolius and Vallaris glabra, it exists in all aerial parts) [Oryza sativa Japonica Group, Pandanus amaryllifolius, Madhuca longifolia var. latifolia, Vallaris sp.]; physiological function (betaine aldehyde dehydrogenase (BADH) leads to production of glycine betaine through the oxidation of betaine aldehyde. BADH is considered a key regulator for glycine betaine formation. Critical role of BADH in enhancing the tolerance in an extensive range of plants subjected to different destructive abiotic stresses. The BADH gene plays a multifunctional role in plants, detailed overview. It is an important factor in fragrance production, abiotic stresses and antibiotic-free selection of transgenic plants. By providing glycine betaine as a chemical interface, there is a critical role of BADH in enhancing the tolerance in an extensive range of plants subjected to different destructive abiotic stresses, e.g. drought stress, soil salinity stress, submergence stress, and temperature stress) [Solanum lycopersicum, Zea mays, Triticum aestivum, Spinacia oleracea, Arabidopsis thaliana, Oryza sativa Japonica Group, Glycine max, Hordeum vulgare subsp. vulgare, Pandanus amaryllifolius, Ammopiptanthus nanus, Madhuca longifolia var. latifolia, Vallaris sp.]
Localisation: chloroplast [Spinacia oleracea, Arabidopsis thaliana]; cytosol [Oryza sativa Japonica Group]; mitochondrion [Arabidopsis thaliana]; peroxisome [Oryza sativa Japonica Group]
Source tissue: flower [Madhuca longifolia var. latifolia]; leaf [Spinacia oleracea, Oryza sativa Japonica Group, Madhuca longifolia var. latifolia]; seed [Oryza sativa Japonica Group]
Post-translational modification: several truncated or recombinant transcripts of BADH1 and BADH2 emerging from an unusual post-transcriptional process have been found in barley [Hordeum vulgare subsp. vulgare]; several truncated or recombinant transcripts of BADH1 and BADH2 emerging from an unusual post-transcriptional process have been found in maize [Zea mays]; several truncated or recombinant transcripts of BADH1 and BADH2 emerging from an unusual post-transcriptional process have been found in rice [Oryza sativa Japonica Group]; several truncated or recombinant transcripts of BADH1 and BADH2 emerging from an unusual post-transcriptional process have been found in wheat [Triticum aestivum]
Variants: several truncated or recombinant transcripts of BADH1 and BADH2 emerging from an unusual post-transcriptional process have been found in rice resulting in the insertion of exogenous gene sequences and different deletions leading to the elimination of the start codon, the loss of a functional domain and the introduction of a premature termination codon. Non-aromatic rice cultivars comprise a functional BADH2 gene, while aromatic rice cultivars contain a badh2 gene producing a non-functional enzyme because of a premature stop codon. Such a truncated BADH2 enzyme can lead to the accumulation of 2AP, the main fragrant compound [Oryza sativa Japonica Group]; several truncated or recombinant transcripts of BADH1 and BADH2 emerging from an unusual post-transcriptional process have been found in rice resulting in the insertion of exogenous gene sequences and different deletions leading to the elimination of the start codon, the loss of a functional domain and the introduction of a premature termination codon. Such a truncated BADH2 enzyme can lead to the accumulation of 2AP, the main fragrant compound [Zea mays, Triticum aestivum, Hordeum vulgare subsp. vulgare]
Cloning: gene BADH, BADH2 encodes on chromosome 8, sequence comparisons [Oryza sativa Japonica Group]; gene BADH, sequence comparisons [Zea mays, Triticum aestivum, Spinacia oleracea, Oryza sativa Japonica Group, Glycine max, Hordeum vulgare subsp. vulgare]; gene BADH, sequence comparisons, heterologous expression of a BADH gene from Ammopiptanthus nanus in Escherichia coli validates its role in abiotic tolerance [Ammopiptanthus nanus]; gene BADH1, sequence comparisons [Arabidopsis thaliana]
Application: molecular biology (BADH application as a marker for chloroplast engineering without using antibiotic can avoid transferring antibiotic genes from the plant and thus assists to allay public concern regarding genetic modifications) [Solanum lycopersicum, Zea mays, Triticum aestivum, Spinacia oleracea, Arabidopsis thaliana, Oryza sativa Japonica Group, Glycine max, Hordeum vulgare subsp. vulgare, Pandanus amaryllifolius, Ammopiptanthus nanus, Madhuca longifolia var. latifolia, Vallaris sp.]; BADH isolated from spinach is successfully utilised for selection of chloroplast transformation of tobacco in order to prevent the risk of transferring antibiotic resistance genes to gut microbes or the environment [Spinacia oleracea]
Names used: ALDH10A8 [Arabidopsis thaliana]; ALDH10A9 [Arabidopsis thaliana]; BADH [Solanum lycopersicum, Zea mays, Triticum aestivum, Spinacia oleracea, Arabidopsis thaliana, Oryza sativa Japonica Group, Glycine max, Hordeum vulgare subsp. vulgare, Pandanus amaryllifolius, Ammopiptanthus nanus, Madhuca longifolia var. latifolia, Vallaris sp.]; BADH1 [Solanum lycopersicum, Spinacia oleracea, Arabidopsis thaliana, Oryza sativa Japonica Group, Glycine max, Hordeum vulgare subsp. vulgare, Vallaris sp.]; BADH2 [Arabidopsis thaliana, Oryza sativa Japonica Group, Pandanus amaryllifolius]; betaine aldehyde dehydrogenase [Solanum lycopersicum, Zea mays, Triticum aestivum, Spinacia oleracea, Arabidopsis thaliana, Oryza sativa Japonica Group, Glycine max, Hordeum vulgare subsp. vulgare, Pandanus amaryllifolius, Ammopiptanthus nanus, Madhuca longifolia var. latifolia, Vallaris sp.]

Zhao, H.; Zhang, Q.; Zhang, M.; Jin, Y.; Jiang, Z.; Jiang, N.; Wang, Q.; Qu, J.; Guan, S.; Wang, P. Drought tolerance in high-generation transgenic maize inbred lines overexpressing the betaine aldehyde dehydrogenase gene (2021), Cereal Res. Commun., 49, 183-192 .
Organisms: Atriplex centralasiatica
Protein: Q8L8I1
Natural substrates and products: betaine aldehyde + NAD+ + H2O -> betaine + NADH + 2 H+
Cofactors: NAD+
Function: physiological function (betaine aldehyde dehydrogenase (BADH) is a key enzyme in glycine betaine (GB) synthesis, and the activity of the enzyme is significantly increased when plants are under abiotic stress, thus greatly increasing the accumulation of glycine betaine)
Variants: glycine betaine (GB) accumulation in transgenic crops following heterologous overexpression of the BADH gene dramatically improves the tolerance to salt, cold, and oxidative stresses. The root system of transgenic maize is more developed than that of wild-type maize, and the data showed the dry root weight of transgenic maize increased compared with the wild-type. The drought tolerance of high-generation BADH transgenic maize inbred lines at different growth stages using the hyperosmotic solution and water-withholding methods are analyzed. Molecular detection reveals that exogenous BADH is successfully introduced into the maize plant genome and overexpressed in three transgenic maize inbred lines. Under osmotic stress, transgenic maize hold better germination ability than the unmodified Dan988 wild-type line. In addition, transgenic maize contain higher levels of antioxidant enzymes and osmotic regulatory substances compared with wild-type, and thus accumulate less harmful substances and this alleviates the negative effects of drought. Engineered line Dan988-BADH-4 shows the best tolerance, followed by Dan988-BADH-2 and Dan988-BADH-1 while wild-type ranks lowest. BADH overexpression in maize is beneficial for drought tolerance. The agronomic traits of transgenic maize are not affected by the overexpression of BADH
Cloning: gene BADH, phylogenetic analysis, recombinant expression in Zea mays, quantitative RT-PCR expression analysis
Application: biotechnology (BADH overexpression in maize is beneficial for drought tolerance and the three transgenic maize lines can be used for further breeding experiments. The agronomic traits of transgenic maize are not affected by the overexpression of BADH)
Names used: AcBADH; BADH; betaine aldehyde dehydrogenase

Niazian, M.; Sadat-Noori, S.A.; Tohidfar, M.; Mortazavian, S.M.M.; Sabbatini, P. Betaine aldehyde dehydrogenase (BADH) vs. flavodoxin (Fld) two important genes for enhancing plants stress tolerance and productivity (2021), Front. Plant Sci., 12, 650215 .
Organisms: Ammopiptanthus nanus, Atriplex canescens, Atriplex hortensis, Hordeum vulgare, Spinacia oleracea, Suaeda liaotungensis, Triticum aestivum
Protein: BADH (S4S7H4) [Atriplex canescens]; P42757 [Atriplex hortensis]; Q40024 [Hordeum vulgare]; BADH (P17202) [Spinacia oleracea]; BADH (Q8W5A1) [Suaeda liaotungensis]; BADH (Q8LGQ9) [Triticum aestivum]
Natural substrates and products: betaine aldehyde + NAD+ + H2O -> betaine + NADH + 2 H+ [Suaeda liaotungensis, Triticum aestivum, Spinacia oleracea, Atriplex canescens, Hordeum vulgare, Atriplex hortensis, Ammopiptanthus nanus]
Cofactors: NAD+ [Suaeda liaotungensis, Triticum aestivum, Spinacia oleracea, Atriplex canescens, Hordeum vulgare, Atriplex hortensis, Ammopiptanthus nanus]
Function: physiological function (betaine aldehyde dehydrogenase (BADH) is an important gene for enhancing plants stress tolerance and productivity, overview. Betaine aldehyde dehydrogenase (BADH) is one of the important genes involved in the biosynthetic pathway of gylcine betaine (GB), and its introduction leads to an increased tolerance to a variety of abiotic stresses in different plant species) [Suaeda liaotungensis, Triticum aestivum, Spinacia oleracea, Atriplex canescens, Hordeum vulgare, Atriplex hortensis, Ammopiptanthus nanus]
Localisation: chloroplast [Atriplex hortensis]
Variants: recombinant expression in trangenic Zea mays plants to reduce salinity and drought stresses results in improved glycine betaine (GB) accumulation, membrane permeability, and chlorophyll content, as well as altered morphological characteristics, GB accumulation, proline content, and levels of ROS, CAT, POX, SOD, and MDA [Suaeda liaotungensis]; recombinant expression in transgenic potato and in Populus nigra plants to reduce salinity stress results in improved proline and chlorophyll content, H2O2 and MDA levels, and in improved content of chlorophyll b, and SOD activity, respectively. Recombinant expression in transgenic Glcine max plants to reduce drought stress results in improved germination index, proline content, and POX activity [Atriplex canescens]; transgenic expression of the enzyme in Arabidopsis thaliana to reduce salinity and drought stresses results in improved survival rate, fresh weight, relative water content, proline content, relative electrolyte leakage, MDA content root length, glycine betaine content, and RELs [Triticum aestivum, Ammopiptanthus nanus]; transgenic expression of the enzyme in Cichorium intybus to reduce salinity and drought stresses results in improved K+/Na+ ratio, glycine betaine (GB) accumulation, MDA content, and chlorophyll content, transgenic expression of the enzyme in Triticum aestivum to reduce salinity stress results in improved GB accumulation, K+/Na+ ratio, and survival rates [Hordeum vulgare]; transgenic expression of the enzyme in Trachypsermum ammi to reduce salinity and drought stresses results in improved seedling fresh weight, plant height, proline content, relative water content, and secondary metabolites content. Recombinant expression in Nicotiana tabacum and Solanum lycopersicum to reduce temperature stress results in improved PSII efficiency, chlorophyll fluorescence, induction kinetics, activity of CAT, SOD and APX, and ascorbate and glutathione contents in tobacco, as well as in improved lipid peroxidation, glycine betaine accumulation, PSII photochemical activity, hydrogen peroxide and superoxide anion radical levels, CO2 assimilation, PSII photochemical activity, hydrogen peroxide, and superoxide anion radical and MDA levels in tomato. Recombinant expression in transgenic walnut plants to reduce drought and salinity stresses results in improved shoot height and survival rate [Spinacia oleracea]; transgenic expression of the enzyme in Triticum aestivum to reduce salinity stress results in improved glycine betaine accumulation, chlorophyll and carotenoid contents, photosynthetic efficiency, and Ca2+-ATPase activity [Atriplex hortensis]
Cloning: gene BADH, Agrobacterium tumefaciens-mediated recombinant expression in Arabidopsis thaliana [Triticum aestivum, Ammopiptanthus nanus]; gene BADH, Agrobacterium tumefaciens-mediated recombinant expression in Cichorium intybus and in Triticum aestivum [Hordeum vulgare]; gene BADH, Agrobacterium tumefaciens-mediated recombinant expression in Solanum tuberosum and in Populus nigra [Atriplex canescens]; gene BADH, Agrobacterium tumefaciens-mediated recombinant expression in Trachyspermum ammi, Nicotiana tabacum, and Solanum lycopersicum, as well as in Juglans regia [Spinacia oleracea]; gene BADH, microprojectile bombardment method-based transfection of Triticum aestivum [Atriplex hortensis]; gene BADH, recombinant expression in Zea mays via pollen-tube pathway [Suaeda liaotungensis]
Names used: BADH [Suaeda liaotungensis, Triticum aestivum, Spinacia oleracea, Atriplex canescens, Hordeum vulgare, Atriplex hortensis, Ammopiptanthus nanus]; betaine aldehyde dehydrogenase [Suaeda liaotungensis, Triticum aestivum, Spinacia oleracea, Atriplex canescens, Hordeum vulgare, Atriplex hortensis, Ammopiptanthus nanus]

Anburajan, L.; Meena, B.; Narendar Sivvaswamy, S. First report on molecular characterization of novel betaine aldehyde dehydrogenase from the halotolerant eubacteria, Bacillus halodurans (2017), Gene Rep., 9, 131-135 .
Organisms: Halalkalibacterium halodurans, Halalkalibacterium halodurans SMBPL06
Protein: A0A172QP03 (Bacillus halodurans, isolated from the salt pan) [Halalkalibacterium halodurans, Halalkalibacterium halodurans SMBPL06]
Substrates and products: enzyme BADH is active with choline as substrate and phenazine methosulfate as primary electron acceptor producing measurable O2 (reaction of EC 1.14.15.7) [Halalkalibacterium halodurans, Halalkalibacterium halodurans SMBPL06]
Subunits: dimer [Halalkalibacterium halodurans]
pH optimum: 7 (assay at) [Halalkalibacterium halodurans]
pI: 5.45 (sequence calculation) [Halalkalibacterium halodurans]
Cloning: gene BADH1, DNA and amino acid sequence determination and analysis, recombinant enzyme expression in Escherichia coli strain M15 from vector pREP4 under the control of an inducible promoter [Halalkalibacterium halodurans]
Purification: recombinant enzyme from Escherichia coli strain M15 by anion exchange chromatography [Halalkalibacterium halodurans]
Names used: BADH [Halalkalibacterium halodurans]; BADH1 [Halalkalibacterium halodurans]; betaine aldehyde dehydrogenase [Halalkalibacterium halodurans]

Bhatt, V.; Barvkar, V.T.; Furtado, A.; Henry, R.J.; Nadaf, A. Fragrance in Pandanus amaryllifolius Roxb. despite the presence of a betaine aldehyde dehydrogenase 2 (2021), Int. J. Mol. Sci., 22, 6968 .
Organisms: Pandanus amaryllifolius
Protein: A0A2Z2GYT8
Natural substrates and products: betaine aldehyde + NAD+ + H2O -> betaine + NADH + 2 H+
Substrates and products: 4-aminobutyraldehyde + NAD+ + H2O -> 4-aminobutyrate + NADH + 2 H+; betaine aldehyde substrates docking study, overview. The enzyme shows a good affinity with both betaine aldehyde (BAD) and 4-aminobutyraldehyde (GABald) as substrates
Cofactors: NAD+
Specific activity: quantification of 2-acetyl-1-pyrroline (2AP) and other metabolites in vivo
Function: three-dimensional docking analysis of PaBADH2 with betaine aldehyde; physiological function (Pandanus amaryllifolius accumulates the highest concentration of the major basmati aroma volatile 2-acetyl-1-pyrroline (2AP) in the plant kingdom. The expression of 2AP is correlated with the presence of a nonfunctional betaine aldehyde dehydrogenase 2 (BADH2) in aromatic rice and other plant species. 2AP biosynthesis in Pandanus amaryllifolius is not due to the inactivation of BADH2)
Source tissue: leaf (the site of storage for aroma volatile 2-acetyl-1-pyrroline (2AP) are bag-like structures called epidermal papillae identified on the lower epidermis of the leaves of the species); seedling
Subunits: x * 54000, about, sequence calculation
pH optimum: 8 (assay at)
Cloning: gene BADH2, reconstructed from transcriptome, DNA and amino acid sequence determination and analysis, sequence comparisons, quantitative real-time PCR enzyme expression analysis
Names used: BADH2; betaine aldehyde dehydrogenase 2; PaBADH2; PND BADH2

Munoz-Bacasehua, C.; Rosas-Rodriguez, J.A.; Lopez-Zavala, A.A.; Valenzuela-Soto, E.M. Spectroscopic analysis of coenzyme binding to betaine aldehyde dehydrogenase dependent on potassium (2021), Luminescence, 2021, 1-10 .
Organisms: Sus scrofa
Reaction and mechanism: betaine aldehyde + NAD+ + H2O = betaine + NADH + 2 H+ (porcine kidney BADH follows an iso bi-bi ordered mechanism in which NAD+ is the first substrate to bind to pkBADH and NADH is the last product released)
Natural substrates and products: betaine aldehyde + NAD+ + H2O -> betaine + NADH + 2 H+
Cofactors: NAD+ (porcine kidney betaine aldehyde dehydrogenase (pkBADH) binds NAD+ with different affinities at each active site and the binding is K+ dependent)
Metals and ions: K+ (required for binding of cofactor NAD+. K+ causes small changes in secondary and tertiary structures that influences the active site conformation, binding of K+ to the enzyme caused changes in the alpha-helix content of 4% and 12% in the presence of 25 mM and 100 mM K+, respectively)
Inhibitors (-): K+ (thermal stability of the pkBADH-NAD+ complex in the presence of K+ shows a complete loss of the ellipticity signal and highly cooperative thermal transitions in each thermogram in the presence of each K+ concentration tested. In all tested conditions, the thermal denaturation is irreversible); NADH (a mixed-type inhibitor of the enzyme. After NADH release, the enzyme cannot start a new catalytic cycle, possibly because of the catalytic residue protonation state)
KM: pkBADH kinetic analysis
Function: physiological function (porcine kidney betaine aldehyde dehydrogenase (pkBADH) binds NAD+ with different affinities at each active site and the binding is K+ dependent)
Source tissue: kidney
Subunits: secondary and tertiary structure of pkBADH in presence or absence of NAD+, fluorescence quenching spectra of pkBADH titrated with variable NAD+ concentrations in presence of potassium, overview. The deconvolution data analysis shows a 13% increase in the pkBADH helical structure, a decrease of 7% in beta-sheet content and 6% in turns content during the pkBADH-NAD+ complex formation
pH optimum: 8 (assay at)
Temperature optimum: 25 °C (assay at)
Thermal stability: 47.2-59.9 °C (thermal stability of the pkBADH-NAD+ complex in the presence of K+ shows a complete loss of the ellipticity signal and highly cooperative thermal transitions in each thermogram in the presence of each K+ concentration tested. In all tested conditions, the thermal denaturation is irreversible. The first derivative analysis from the pkBADH-NAD+ complex shows a peak with a (Tm)app value of 47.2°C, the addition of 25 mM K+ increased the (Tm)app to 59.9°C, while the addition of 50 mM or 100 mM K+ provokes changes in the (Tm)app to 55.9°C or 54.9°C, respectively. Binding of NAD+ to pkBADH causes a lower thermal stability of the enzyme)
Names used: BADH; betaine aldehyde dehydrogenase; pkBADH

Cruz-Valencia, R.; Arvizu-Flores, A.; Rosas-Rodriguez, J.; Valenzuela-Soto, E. Effect of the drug cyclophosphamide on the activity of porcine kidney betaine aldehyde dehydrogenase (2021), Mol. Cell. Biochem., 476, 1467-1475 .
Organisms: Sus scrofa
Protein: A0A6M5K8J2
Natural substrates and products: betaine aldehyde + NAD+ + H2O -> betaine + NADH + 2 H+
Cofactors: NAD+
Inhibitors (-): cyclophosphamide (CTX, an antineoplastic and immuno-suppressant pre-drug, the enzyme loses 43% and 69% of its activity at 0.2 mM and 2.0 mM CTX, respectively, after 120 min. Docking of CTX to pkBADH and molecular modeling. The pseudofirst-order rate constant of inactivation (kobs) is dependent on CTX concentration only at low concentrations (0.2 and 0.6 mM CTX), and then the kobs between 1.0 and 2.0 mM show similar values. CTX can have access more easily to the catalytic cysteine when NAD+ opens the active site for substrate betaine aldehyde binding according to the kinetic mechanism, kinetics of inactivation of pkBADH by CTX in the presence of NADH, overview. Reversibility of inactivation, pkBADH inactivated with 2 mM CTX and incubated with DTT recovers 96% of its activity, and 93% with 2-mercaptoethanol, but in the presence of glutathione (GSH), the enzyme is not reactivated)
Function: evolution (all BADHs known have cysteine in the active site involved in the aldehyde binding, whereas the porcine kidney enzyme (pkBADH) also has a neighborhood cysteine, both sensitive to oxidation)
Source tissue: kidney
pH optimum: 7 (assay at)
Temperature optimum: 25 °C (assay at)
Names used: BADH; betaine aldehyde dehydrogenase; pkBADH